# 2-aminobenzenesulfonate 2,3-dioxygenase subunit beta
KEGG ortholog K15767
Symbol: absAb
EC: 1.14.12.14

Reactions catalysed
2-Aminobenzenesulfonate + Oxygen + NADH + H+ <=> 3-Sulfocatechol + Ammonia + NAD+ (R05156)
Toluene-4-sulfonate + Oxygen + NADH + H+ <=> 4-Methylcatechol + Sulfite + NAD+ (R05294)

Pathways
Benzoate degradation (map00362)
Toluene degradation (map00623)
Metabolic pathways (map01100)
Microbial metabolism in diverse environments (map01120)

Functional classification
Enzymes > 1. Oxidoreductases > 1.14  Acting on paired donors, with incorporation or reduction of molecular oxygen > 1.14.12  With NADH or NADPH as one donor, and incorporation of two atoms of oxygen into the other donor > 1.14.12.14  2-aminobenzenesulfonate 2,3-dioxygenase

Cross-references
RN: R05156 R05294
GO: 0018627

References
Mampel J et al. The oxygenase component of the 2-aminobenzenesulfonate dioxygenase system from Alcaligenes sp. strain O-1. Microbiology 145 ( Pt 11):3255-64 (1999) doi:10.1099/00221287-145-11-3255
Junker F et al. 3-Sulphocatechol 2,3-dioxygenase and other dioxygenases (EC 1.13.11.2 and EC 1.14.12.-) in the degradative pathways of 2-aminobenzenesulphonic, benzenesulphonic and 4-toluenesulphonic acids in Alcaligenes sp. strain O-1. Microbiology 140 ( Pt 7):1713-22 (1994) PMID:8075807
